A compound

Properties:
  Formula: (C6H11NO)n

The compound described above: Nylon 6
KEGG compound C19492
Also called: Policapram

Comment:
  polymer of epsilon-Caprolactam
  Same as: D05536

Cross-references:
  CAS: 25038-54-4
  PubChem: 124490164
  ChEBI: 82519
